MNXR99868: Glycerol-3-phosphate acyltransferase (C18 3)

Reaction: OctadecatetraenoilACP + sn-glycerol 3-phosphate = 1-octadec-6-9-12-15-tetraenoyl-sn-glycerol 3-phosphate + acyl carrier protein
Not balanced or not checked.
Compounds:
- OctadecatetraenoilACP (MNXM147530; biggM:octe_6_9_12_15_ACP)
- sn-glycerol 3-phosphate (MNXM66; chebi:57597), C3H7O6P, charge -2, SMILES O=P([O-])([O-])OC[C@H](O)CO
- 1-octadec-6-9-12-15-tetraenoyl-sn-glycerol 3-phosphate (MNXM147680; biggM:1odec691215eg3p)
- acyl carrier protein (named as in the source reaction)

The same reaction in each source database:
- BiGG G3PAT183_6_9_12 (Glycerol-3-phosphate acyltransferase (C18 3)): Acyl carrier protein + 1-octadec-6-9-12-15-tetraenoyl-sn-glycerol 3-phosphate = Glycerol 3-phosphate + OctadecatetraenoilACP
